RHEA:85323: octacosanoyl-CoA + O2 = (2E)-octacosenoyl-CoA + H2O2

Participants:
- octacosanoyl-CoA [montanoyl-CoA(4−)]: CHEBI:74141; formula C49H86N7O17P3S, charge -4; SMILES CCCCCCCCCCCCCCCCCCCCCCCCCCCC(=O)SCCNC(=O)CCNC(=O)[C@H](O)C(C)(C)COP(=O)([O-])OP(=O)([O-])OC[C@H]1O[C@@H](n2cnc3c(N)ncnc32)[C@H](O)[C@@H]1OP(=O)([O-])[O-]
- O2 [dioxygen]: CHEBI:15379; formula O2, charge 0; SMILES O=O
- (2E)-octacosenoyl-CoA [trans-2-octacosenoyl-CoA(4−)]: CHEBI:76383; formula C49H84N7O17P3S, charge -4; SMILES CCCCCCCCCCCCCCCCCCCCCCCCC/C=C/C(=O)SCCNC(=O)CCNC(=O)[C@H](O)C(C)(C)COP(=O)([O-])OP(=O)([O-])OC[C@H]1O[C@@H](n2cnc3c(N)ncnc32)[C@H](O)[C@@H]1OP(=O)([O-])[O-]
- H2O2 [hydrogen peroxide]: CHEBI:16240; formula H2O2, charge 0; SMILES OO
Reaction SMILES (left to right): CCCCCCCCCCCCCCCCCCCCCCCCCCCC(=O)SCCNC(=O)CCNC(=O)[C@H](O)C(C)(C)COP(=O)([O-])OP(=O)([O-])OC[C@H]1O[C@@H](N2C=NC3=C2N=CN=C3N)[C@H](O)[C@@H]1OP(=O)([O-])[O-].O=O>>CCCCCCCCCCCCCCCCCCCCCCCCC/C=C/C(=O)SCCNC(=O)CCNC(=O)[C@H](O)C(C)(C)COP(=O)([O-])OP(=O)([O-])OC[C@H]1O[C@@H](N2C=NC3=C2N=CN=C3N)[C@H](O)[C@@H]1OP(=O)([O-])[O-].[H]OO[H]
Status: preliminary, chemically balanced.
Comment: Inferred from experimental evidence in parent RHEA:78847.
Specific form of: a very-long-chain 2,3-saturated fatty acyl-CoA + O2 = a very-long-chain (2E)-enoyl-CoA + H2O2 (RHEA:78847)

Enzymes curated in Swiss-Prot (7 proteins, 7 organisms):
- Bos taurus (Bovine): ACOX1, Peroxisomal acyl-coenzyme A oxidase 1 (Q3SZP5; physiological direction left-to-right; by similarity)
- Cavia porcellus (Guinea pig): ACOX1, Peroxisomal acyl-coenzyme A oxidase 1 (Q9Z1N0; physiological direction left-to-right; by similarity)
- Homo sapiens (Human): ACOX1, Peroxisomal acyl-coenzyme A oxidase 1 (Q15067; physiological direction left-to-right; curator inference; PMID:11734571, PMID:17458872, PMID:33234382)
- Mus musculus (Mouse): Acox1, Peroxisomal acyl-coenzyme A oxidase 1 (Q9R0H0; physiological direction left-to-right; by similarity)
- Phascolarctos cinereus (Koala): ACOX1, Peroxisomal acyl-coenzyme A oxidase 1 (Q8HYL8; physiological direction left-to-right; by similarity)
- Pongo abelii (Sumatran orangutan) (Pongo pygmaeus abelii): ACOX1, Peroxisomal acyl-coenzyme A oxidase 1 (Q5RC19; physiological direction left-to-right; by similarity)
- Rattus norvegicus (Rat): Acox1, Peroxisomal acyl-coenzyme A oxidase 1 (P07872; physiological direction left-to-right; by similarity)

Literature: PMID:35951481
